Reaction: D-alanine + benzylamine = D-Alanine benzylamide + H(+) + H2O
Mass and charge balanced.
Compounds:
- D-alanine (MNXM1105731; chebi:57416), C3H7NO2, charge 0, SMILES C[C@@H]([NH3+])C(=O)[O-]
- benzylamine (MNXM3542; chebi:225238), C7H10N, charge 1, SMILES [NH3+]CC1=CC=CC=C1
- D-Alanine benzylamide (MNXM167527; sabiorkM:27018), C10H14N2O, charge 0, SMILES C[C@@H](N)C(O)=NCC1=CC=CC=C1
- H(+) (MNXM1; mnx:PROTON), H, charge 1, SMILES [H+]
- H2O (WATER; mnx:WATER), H2O, charge 0, SMILES [H]O[H]

The same reaction in each source database:
- SABIO-RK: H2O + D-Alanine benzylamide = D-Alanine + Benzylamine

Names: D-stereospecific aminopeptidase
EC numbers: 3.4.11.19 (D-stereospecific aminopeptidase)
Source identifiers: SABIO-RK 11815
MetaNetX MNXR130816
